A compound

Properties:
* Formula: C22H21N5O3
* Exact mass: 403.1644
* Mol weight: 403.43

Reactions:
* Roquefortine C + 2 [Reduced NADPH---hemoprotein reductase] + 2 Oxygen <=> this compound + 2 [Oxidized NADPH---hemoprotein reductase] + 3 H2O (R12441, EC 1.14.14.-)
* this compound + [Reduced NADPH---hemoprotein reductase] + Oxygen <=> Glandicoline B + [Oxidized NADPH---hemoprotein reductase] + H2O (R12442, EC 1.14.14.-)

Pathways:
* Staurosporine biosynthesis (map00404)
* Biosynthesis of secondary metabolites (map01110)

This compound is Glandicoline A.
KEGG compound C22166

Cross-references:
* PubChem: 405226357
